MNXR138528: Iodide:hydrogen-peroxide oxidoreductase 2

Reaction: iodide (MNXM1371248) + 2 H(+) (MNXM1) + 3,5-diiodo-L-tyrosine (MNXM730786) = 3-iodo-L-tyrosine (MNXM163676) + diiodine (MNXM945)
Mass and charge balanced.
Compounds:
- iodide (MNXM1371248; chebi:16382), I, charge -1, SMILES [I-]
- H(+) (MNXM1; mnx:PROTON), H, charge 1, SMILES [H+]
- 3,5-diiodo-L-tyrosine (MNXM730786; chebi:57506), C9H8I2NO3, charge -1, SMILES [NH3+][C@@H](CC1=CC(I)=C([O-])C(I)=C1)C(=O)[O-]
- 3-iodo-L-tyrosine (MNXM163676; chebi:59898), C9H10INO3, charge 0, SMILES [NH3+][C@@H](CC1=CC=C(O)C(I)=C1)C(=O)[O-]
- diiodine (MNXM945; chebi:17606), I2, charge 0, SMILES II
EC numbers: 1.11.1.8 (iodide peroxidase)

The same reaction in each source database:
- BiGG IDHPOXOX2b (Iodide:hydrogen-peroxide oxidoreductase 2): H+ + 3,5-Diiodo-L-tyrosine + I c = 3-Iodo-L-tyrosine + Iodine c
- KEGG R03973: Hydroiodic acid + 3,5-Diiodo-L-tyrosine <=> 3-Iodo-L-tyrosine + Iodine
- ModelSEED rxn39438: H+ + I- + L-Diiodotyrosine = I2 + 3-Iodo-L-tyrosine
- VMH HMR_6794: 3-iodo-L-tyrosine + Iodine => h + 3,5-diiodo-L-tyrosine + I(-)
- VMH IDHPOXOX2b: 3-iodo-L-tyrosine + Iodine => h + iodide + 3,5-diiodo-L-tyrosine
